L-proline biosynthesis in Streptococcus equi subsp. zooepidemicus (strain H70)

Class: Amino-acid biosynthesis

Sub-pathway: L-glutamate 5-semialdehyde from L-glutamate
Step 1 of 2: Glutamate 5-kinase, gene proB (SZO_03770), UniProt C0MGV5, EC 2.7.2.11
  L-glutamate + ATP = L-glutamyl 5-phosphate + ADP [RHEA:14877]
  Location: Cytoplasm
  Evidence for the pathway: by sequence model
